Mineralocorticoid biosynthesis
Homo sapiens pathway, WikiPathways WP5279
Classified as: aldosterone biosynthetic pathway; mineralocorticoid biosynthetic pathway; lipid metabolic pathway; classic metabolic pathway

Mineralocorticoid synthesis and metabolism, which produce adrenal steroid hormones from cholesterol. These hormones regulate sodium retention in the kidneys and are therefore essential in sodium balance, intravascular volume, and blood pressure [PMID:8839934].

The pathway knowledge depicted in this model stems from William Griffiths.

Metabolic reactions currently without a Rhea ID have been added in bold to the pathway model.

Steps of the pathway (the order is not curated; it follows the arrows of the diagram):
1. [Steroid hormone precursor biosynthesis] leads to Progesterone
2. Progesterone is converted to 11-deoxycorticosterone (catalysed by CYP21A2; Rhea 50305; EC:1.14.14.16)
3. 11-deoxycorticosterone is converted to Corticosterone (catalysed by (CYP11B1, CYP11B2); Rhea 46105)
4. 11-deoxycorticosterone is converted to 5beta-dihydrodeoxycorticosterone (catalysed by AKR1D1; Rhea 46669; EC:1.3.1.3)
5. Corticosterone is converted to 11-Dehydrocorticosterone (catalysed by HSD11B2; Rhea 42205)
6. Corticosterone is converted to 18-Hydroxycorticosterone (catalysed by CYP11B2; Rhea 11873; EC:1.14.15.4)
7. Corticosterone is converted to 5alpha-Dihydrocorticosterone (catalysed by (SRD5A2, SRD5A1); EC:1.3.1.22)
8. Corticosterone is converted to 5beta-Dihydrocorticosterone (catalysed by AKR1D1; Rhea 46665; EC:1.3.1.3)
9. 11-Dehydrocorticosterone is converted to 5alpha-pregnan-21-ol-3,11,20-trione (catalysed by (SRD5A2, SRD5A1); Rhea 54386; Tentatively annotated with this more general Rhea ID.)
10. 11-Dehydrocorticosterone is converted to 5beta-pregnan-21-ol-3,11,20-trione (catalysed by AKR1D1)
11. 11-Dehydrocorticosterone is converted to Corticosterone (catalysed by HSD11B1; Rhea 42202; EC:1.1.1.146)
12. 5alpha-pregnan-21-ol-3,11,20-trione is converted to Alfadolone (catalysed by (AKR1C4, AKR1C3, AKR1C1, AKR1C2))
13. 5beta-pregnan-21-ol-3,11,20-trione is converted to 3alpha,21-dihydroxy-5beta-pregnane-11,20-dione (catalysed by (AKR1C4, AKR1C3, AKR1C1, AKR1C2))
14. 18-Hydroxycorticosterone is converted to Aldosterone (catalysed by CYP11B2; Rhea 50793)
15. 18-Hydroxycorticosterone is converted to 11β,18,21-trihydroxy-5β-pregnan-3,20-dione (catalysed by AKR1D1)
16. Aldosterone is converted to Aldosterone 18-glucuronide (catalysed by (UGT2B7, UGT1A10); EC:2.4.1.17; PMID 31362062)
17. Aldosterone is converted to 5beta-Dihydroaldosterone (catalysed by AKR1D1; Rhea 46673; EC:1.3.1.3)
18. 5beta-Dihydroaldosterone is converted to Tetrahydroaldosterone (catalysed by (AKR1C4, AKR1C3, AKR1C1, AKR1C2))
19. 11β,18,21-trihydroxy-5β-pregnan-3,20-dione is converted to 3alpha,11beta,18,21-tetrahydroxy-5beta-pregnan-20-one (catalysed by (AKR1C4, AKR1C3, AKR1C1, AKR1C2))
20. 3alpha,11beta,18,21-tetrahydroxy-5beta-pregnan-20-one is converted to 18-Hydroxy-11-dehydrotetrahydrocorticosterone (catalysed by HSD11B2)
21. 5alpha-Dihydrocorticosterone is converted to Allotetrahydrocorticosterone (catalysed by (AKR1C4, AKR1C3, AKR1C1, AKR1C2))
22. 5beta-Dihydrocorticosterone is converted to Tetrahydrocorticosterone (catalysed by (AKR1C4, AKR1C3, AKR1C1, AKR1C2))
23. 5beta-dihydrodeoxycorticosterone is converted to 5beta-dihydrodeoxycorticosterone (catalysed by (AKR1C4, AKR1C3, AKR1C1, AKR1C2))

Gene products (14): AKR1D1, UGT2B7, CYP11B1, AKR1C4, AKR1C3, SRD5A2, UGT1A10, AKR1C1, CYP21A2, SRD5A1, HSD11B2, HSD11B1, CYP11B2, AKR1C2

Small molecules: 11β,18,21-trihydroxy-5β-pregnan-3,20-dione (LIPID MAPS LMST02030277), Tetrahydrocorticosterone (LIPID MAPS LMST02030100), 5beta-Dihydrocorticosterone (LIPID MAPS LMST02030280), Tetrahydroaldosterone (LIPID MAPS LMST02030275), 3alpha,11beta,18,21-tetrahydroxy-5beta-pregnan-20-one (LIPID MAPS LMST02030278), Allotetrahydrocorticosterone (LIPID MAPS LMST02030142), 5beta-pregnan-21-ol-3,11,20-trione (LIPID MAPS LMST02030285), 18-Hydroxycorticosterone (LIPID MAPS LMST02030091), Aldosterone (LIPID MAPS LMST02030026), 5alpha-pregnan-21-ol-3,11,20-trione (LIPID MAPS LMST02030286), 5beta-dihydrodeoxycorticosterone (LIPID MAPS LMST02030282), 5beta-dihydrodeoxycorticosterone (LIPID MAPS LMST02030283), 18-Hydroxy-11-dehydrotetrahydrocorticosterone (LIPID MAPS LMST02030279), 11-Dehydrocorticosterone (LIPID MAPS LMST02030284), Aldosterone 18-glucuronide (LIPID MAPS LMST05010062), Corticosterone (LIPID MAPS LMST02030186), Alfadolone (LIPID MAPS LMST02030287), 5beta-Dihydroaldosterone (LIPID MAPS LMST02030276), 5alpha-Dihydrocorticosterone (LIPID MAPS LMST02030281), 3alpha,21-dihydroxy-5beta-pregnane-11,20-dione (LIPID MAPS LMST02030288), 11-deoxycorticosterone (LIPID MAPS LMST02030087), Progesterone (LIPID MAPS LMST02030159)

Linked pathways: Steroid hormone precursor biosynthesis
References:
- C Fardella et al. (1996) Molecular biology of mineralocorticoid metabolism Annu Rev Nutr .. PMID 8839934
- Schiffer L et al. (2019) Human steroid biosynthesis, metabolism and excretion are differentially reflected by serum and urine steroid metabolomes: A comprehensive review. J Steroid Biochem Mol Biol. PMID 31362062